Feist2007_EcMetabol_flux2 (BioModels MODEL3023641273): Glutamate metabolism
Organism: Escherichia coli
2 reactions and 4 genes.

1. glutamine synthetase (GLNS), EC 6.3.1.2
   ATP + L Glutamate + Ammonium → ADP + L Glutamine + H + Phosphate  (cytosol)
   Genes: glnA or puuA

2. glutamate synthase NADPH (GLUSy), EC 1.4.1.13
   2 Oxoglutarate + L Glutamine + H + Nicotinamide adenine dinucleotide phosphate reduced → 2 L Glutamate + NADP+  (cytosol)
   Genes: gltB and gltD

Genes: glnA, puuA, gltB, gltD